Pathway: D-galactonate degradation
Organism: Klebsiella variicola (strain 342) (Klebsiella pneumoniae)

Class: Carbohydrate acid metabolism

Sub-pathway: D-glyceraldehyde 3-phosphate and pyruvate from D-galactonate
Step 1 of 3: D-galactonate dehydratase, gene dgoD (KPK_2036), UniProt B5XW18, EC 4.2.1.6
  D-galactonate = 2-dehydro-3-deoxy-D-galactonate + H2O [RHEA:18649]
  Cofactors: Mg(2+)
  Function: Catalyzes the dehydration of D-galactonate to 2-keto-3-deoxy-D-galactonate.
  Evidence for the pathway: by sequence model
